Methapyrilene H1 Antihistamine Smooth Muscle Relaxation Action Pathway (SMP0174908)

Organism: Homo sapiens
Category: Metabolite Pathway / Drug Action

Description
Methapyrilene is an H1-antihistamine. H1-antihistamines interfere with the agonist action of histamine at the H1 receptor and are administered to attenuate inflammatory process in order to treat conditions such as allergic rhinitis, allergic conjunctivitis, and urticaria. H1-antihistamines act on H1 receptors in T-cells to inhibit the immune response, in blood vessels to constrict dilated blood vessels, and in smooth muscles of lungs and intestines to relax those muscles. H1-antihistamines interfere with the agonist action of histamine at the H1 receptor and are administered to attenuate inflammatory process in order to treat conditions such as allergic rhinitis, allergic conjunctivitis, and urticaria. H1-antihistamines act on H1 receptors in T-cells to inhibit the immune response, in blood vessels to constrict dilated blood vessels, and in smooth muscles of lungs and intestines to relax those muscles. Allergies causes blood vessel dilation which causes swelling (edema) and fluid leakage. Methapyrilene also inhibits the H1 histamine receptor on bronchiole smooth muscle myocytes. This normally activates the Gq signalling cascade which activates phospholipase C which catalyzes the production of Inositol 1,4,5-trisphosphate (IP3) and Diacylglycerol (DAG). Because of the inhibition, IP3 doesn't activate the release of calcium from the sarcoplasmic reticulum, and DAG doesn't activate the release of calcium into the cytosol of the endothelial cell. This causes a low concentration of calcium in the cytosol, and it, therefore, cannot bind to calmodulin.Calcium bound calmodulin is required for the activation of myosin light chain kinase. This prevents the phosphorylation of myosin light chain 3, causing an accumulation of myosin light chain 3. This causes muscle relaxation, opening up the bronchioles in the lungs, making breathing easier.

Proteins
Protein kinase C alpha type (PRKCA, P17252); Myosin light chain kinase, smooth muscle (MYLK, Q15746); Histamine H1 receptor (HRH1, P35367); Voltage-dependent P/Q-type calcium channel subunit alpha-1A (CACNA1A, O00555); Voltage-dependent L-type calcium channel subunit beta-1 (CACNB1, Q02641); Voltage-dependent calcium channel subunit alpha-2/delta-2 (CACNA2D2, Q9NY47); Inositol 1,4,5-trisphosphate receptor type 1 (ITPR1, Q14643); Myosin light chain 3 (MYL3, P08590); Calmodulin-1 (CALM1, P0DP23); Phospholipase; Calmodulin; Kinase

Genes in the diagram
GNAQ, PLCB1, PPP1CB

Compounds and other labels in the diagram
Calcium; diacylglycerol; Histamine; Inhibition; Inositol 1,4,5-trisphosphate; Magnesium; Manganese; Methapyrilene; Phosphatidylinositol 4,5-bisphosphate; Protein

References
PMID 29126136, PMID 17139284, PMID 17016423, PMID 6387510, PMID 6385987, PMID 7925473, PMID 12508121, PMID 3417683, PMID 3357795, PMID 2789520, PMID 11118617, PMID 10760467, PMID 9628581, PMID 10198165, PMID 8575746